Amino-acid degradation in Shigella flexneri serotype 5b (strain 8401)

Class: Amino-acid degradation

Member: Gamma-aminobutyraldehyde dehydrogenase, gene patD (SFV_1770), UniProt Q0T431, EC 1.2.1.19, 1.2.1.-
  4-aminobutanal + NAD(+) + H2O => 4-aminobutanoate + NADH + 2 H(+) [RHEA:19105]
  5-aminopentanal + NAD(+) + H2O => 5-aminopentanoate + NADH + 2 H(+) [RHEA:61632]
  Function: Catalyzes the oxidation 4-aminobutanal (gamma-aminobutyraldehyde) to 4-aminobutanoate (gamma-aminobutyrate or GABA). This is the second step in one of two pathways for putrescine degradation, where putrescine is converted into 4-aminobutanoate via 4-aminobutanal. Also functions as a 5-aminopentanal dehydrogenase in a a L-lysine degradation pathway to succinate that proceeds via cadaverine, glutarate and L-2-hydroxyglutarate.
  Evidence for the pathway: by sequence model
